Kluyveromyces_marxianus-GEM: Biotin metabolism
Organism: Kluyveromyces marxianus
5 reactions and 4 genes.

1. biotin:CoA ligase (AMP-forming); (r_0981), EC 6.2.1.11, 6.3.4.9, 6.3.4.10, 6.3.4.11
   ATP + biotin + H+ → biotinyl-5-AMP + diphosphate  (cytoplasm)
   Genes: BPL1 [KLMA_60514]

2. S-Adenosyl-L-methionine:8-amino-7-oxononanoate aminotransferase (r_0982), EC 2.6.1.62
   8-amino-7-oxononanoate + S-adenosyl-L-methionine → 7,8-diaminononanoate + 2 H+ + S-adenosyl-4-methylthio-2-oxobutanoate  (cytoplasm)
   Genes: BIO3 [KLMA_10007] or BIO3 [KLMA_20831] or BIO3 [KLMA_50635]

3. 7,8-Diaminononanoate:carbon-dioxide cyclo-ligase (r_0980), EC 6.3.3.3
   7,8-diaminononanoate + ATP + CO2 ⇌ ADP + dethiobiotin + H+ + phosphate  (cytoplasm)
   Genes: BIO4 [KLMA_10006] or BIO4 [KLMA_20832] or BIO4 [KLMA_50636]

4. 3-hydroxyglutaryl-[acp] methyl ester[c]<=>enoylglutaryl-[acp] methyl ester[c]+H2O[c] (r_0983)
   3-hydroxyglutaryl-[acp] methyl ester ⇌ enoylglutaryl-[acp] methyl ester + H2O  (cytoplasm)
   Genes: FAS1 [KLMA_40526]

5. 3-hydroxypimeloyl-[acp] methyl ester[c]<=>enoylpimeloyl-[acp] methyl ester[c]+H2O[c] (r_0984)
   3-hydroxypimeloyl-[acp] methyl ester ⇌ enoylpimeloyl-[acp] methyl ester + H2O  (cytoplasm)
   Genes: FAS1 [KLMA_40526]

Genes: BIO4, BPL1, BIO3, FAS1